ABL2 (ABL proto-oncogene 2, non-receptor tyrosine kinase)
Homo sapiens, PhosphoSitePlus regulatory sites

Protein type: EC 2.7.10.2; KINASE; Kinase, protein; Oncoprotein; Protein kinase, TK; Protein kinase, tyrosine (non-receptor)
UniProt: P42684

Modified sites with a known effect (6):
- Y116 phosphorylation: PNLFVALyDFVASGD | domain SH3_1 | function: enzymatic activity, induced | PMID 34144039
- Y161 phosphorylation: QGWVPSNyITPVNSL | function: enzymatic activity, induced | PMID 34144039
- Y261 phosphorylation: GLVTTLHyPAPKCNK | function: protein stabilization; ubiquitination | PMID 15735735
- Y272 phosphorylation: KCNKPTVyGVSPIHD | function: enzymatic activity, induced | PMID 34144039
- Y310 phosphorylation: YVGVWKKySLTVAVK | domain PK_Tyr_Ser-Thr | function: enzymatic activity, induced | PMID 34144039
- Y439 phosphorylation: RLMTGDTyTAHAGAK | domain PK_Tyr_Ser-Thr | function: protein degradation | PMID 15735735
